MNXR197338: 2-octaprenyl-6-methoxyphenol hydroxylase (anaerobic)

Reaction: NADH (MNXM10) + 2-Octaprenyl-6-methoxy-1,4-benzoquinol (MNXM1372538) + 3 H(+) (MNXM1) + 2 ADP (MNXM40333) + 2 phosphate (MNXM9) = 2-Octaprenyl-6-methoxyphenol (MNXM1368663) + 2 ATP (MNXM3) + NAD(+) (MNXM8) + 3 H2O (WATER)
Mass and charge balanced.
Compounds:
- NADH (MNXM10; chebi:57945), C21H27N7O14P2, charge -2, SMILES NC(=O)C1=CN([C@@H]2O[C@H](COP(=O)([O-])OP(=O)([O-])OC[C@H]3O[C@@H](N4C=NC5=C4N=CN=C5N)[C@H](O)[C@@H]3O)[C@@H](O)[C@H]2O)C=CC1
- 2-Octaprenyl-6-methoxy-1,4-benzoquinol (MNXM1372538; biggM:2ombzl), C47H72O3, charge 0, SMILES COC1=CC(O)=CC(CC=C(C)CCC=C(C)CCC=C(C)CCC=C(C)CCC=C(C)CCC=C(C)CCC=C(C)CCC=C(C)C)=C1O
- H(+) (MNXM1; mnx:PROTON), H, charge 1, SMILES [H+]
- ADP (MNXM40333; chebi:456216), C10H12N5O10P2, charge -3, SMILES NC1=NC=NC2=C1N=CN2[C@@H]1O[C@H](COP(=O)([O-])OP(=O)([O-])[O-])[C@@H](O)[C@H]1O
- phosphate (MNXM9; chebi:43474), HO4P, charge -2, SMILES [H]OP(=O)([O-])[O-]
- 2-Octaprenyl-6-methoxyphenol (MNXM1368663; biggM:2omph), C47H72O2, charge 0, SMILES COC1=CC=CC(CC=C(C)CCC=C(C)CCC=C(C)CCC=C(C)CCC=C(C)CCC=C(C)CCC=C(C)CCC=C(C)C)=C1O
- ATP (MNXM3; chebi:30616), C10H12N5O13P3, charge -4, SMILES NC1=NC=NC2=C1N=CN2[C@@H]1O[C@H](COP(=O)([O-])OP(=O)([O-])OP(=O)([O-])[O-])[C@@H](O)[C@H]1O
- NAD(+) (MNXM8; chebi:57540), C21H26N7O14P2, charge -1, SMILES NC(=O)C1=CC=C[N+]([C@@H]2O[C@H](COP(=O)([O-])OP(=O)([O-])OC[C@H]3O[C@@H](N4C=NC5=C4N=CN=C5N)[C@H](O)[C@@H]3O)[C@@H](O)[C@H]2O)=C1
- H2O (WATER; mnx:WATER), H2O, charge 0, SMILES [H]O[H]

The same reaction in each source database:
- BiGG OMPHHX3 (2-octaprenyl-6-methoxyphenol hydroxylase (anaerobic)): 2-Octaprenyl-6-methoxy-1,4-benzoquinol + 2 ADP C10H12N5O10P2 + 3 H+ + Nicotinamide adenine dinucleotide - reduced + 2 Phosphate = 2-Octaprenyl-6-methoxyphenol + 2 ATP C10H12N5O13P3 + 3 H2O H2O + Nicotinamide adenine dinucleotide
- VMH OMPHHX3: 3 Water + Nicotinamide adenine dinucleotide + 2 ATP + 2-Octaprenyl-6-methoxyphenol => 3 h + Nicotinamide adenine dinucleotide - reduced + 2 ADP + 2 hydrogenphosphate + 2-Octaprenyl-6-methoxy-1,4-benzoquinol
